Organism: Acinetobacter baylyi (strain ATCC 33305 / BD413 / ADP1)

Sub-pathway: D-glyceraldehyde 3-phosphate and glycerone phosphate from D-glucose
Step 2 of 4: Glucose-6-phosphate isomerase, gene pgi (ACIAD0101), UniProt Q59088, EC 5.3.1.9
  alpha-D-glucose 6-phosphate = beta-D-fructose 6-phosphate [RHEA:11816]
  Location: Cytoplasm
  Evidence for the pathway: by sequence model

Sub-pathway: D-glyceraldehyde 3-phosphate from glycerone phosphate
Step 1 of 1: Triosephosphate isomerase, gene tpiA (ACIAD0363), UniProt Q6FF44, EC 5.3.1.1
  D-glyceraldehyde 3-phosphate = dihydroxyacetone phosphate [RHEA:18585]
  Location: Cytoplasm
  Function: Involved in the gluconeogenesis. Catalyzes stereospecifically the conversion of dihydroxyacetone phosphate (DHAP) to D-glyceraldehyde-3-phosphate (G3P).
  Evidence for the pathway: by sequence model

Sub-pathway: pyruvate from D-glyceraldehyde 3-phosphate
Step 2 of 5: Phosphoglycerate kinase, gene pgk (ACIAD1927), UniProt Q6FB08, EC 2.7.2.3
  (2R)-3-phosphoglycerate + ATP = (2R)-3-phospho-glyceroyl phosphate + ADP [RHEA:14801]
  Location: Cytoplasm
  Evidence for the pathway: by sequence model
Step 3 of 5: 2,3-bisphosphoglycerate-independent phosphoglycerate mutase, gene gpmI (ACIAD0256), UniProt Q6FFD5, EC 5.4.2.12
  (2R)-2-phosphoglycerate = (2R)-3-phosphoglycerate [RHEA:15901]
  Cofactors: Mn(2+)
  Function: Catalyzes the interconversion of 2-phosphoglycerate and 3-phosphoglycerate.
  Evidence for the pathway: by sequence model
Step 4 of 5: Enolase, gene eno (ACIAD2001), UniProt Q6FAT9, EC 4.2.1.11
  (2R)-2-phosphoglycerate = phosphoenolpyruvate + H2O [RHEA:10164]
  Cofactors: Mg(2+)
  Location: Cytoplasm. Secreted. Cell surface
  Evidence for the pathway: by sequence model

Pathway: glycolysis (carbohydrate degradation) in Acinetobacter baylyi (strain ATCC 33305 / BD413 / ADP1).
